Pathway figure: Liquiritin Attenuates Angiotensin II-Induced Cardiomyocyte Hypertrophy via ATE1/TAK1-JNK1/2 Pathway
Paper: Liquiritin Attenuates Angiotensin II-Induced Cardiomyocyte Hypertrophy via ATE1/TAK1-JNK1/2 Pathway. Jiajia Mo, et al. Evid Based Complement Alternat Med. 2022;2022:7861338. PMC8942629, F7

Caption: Schematic diagram depicting the effects of LIQ on cardiac hypertrophy via inhibiting the ATE1/TAK1-JNK1/2 signaling pathway.
